Curated chemical-gene interactions, Comparative Toxicogenomics Database
Organism: Sparidae

The compound binds to protein:
- ESR1, ESR2 (PMID 19913605)

Compound: Estrone (MeSH D004970)
